Type: protein
Organism: Homo sapiens

Curated causal relations that act on it:
1. TBK1 (Serine/threonine-protein kinase TBK1) up-regulates the activity of [this protein] by phosphorylation.
  Evidence (PMID 26656453; Homo sapiens): Our studies now reveal TBK1 as another kinase that phosphorylates NuMA and that is required for its association with dynein and for localization of NuMA to the centrosomes in mitotic cells.
2. EPB41 (Protein 4.1) up-regulates the activity of [this protein] by relocalization.
  Evidence (PMID 23870127; Homo sapiens): These results indicate that 4.1 proteins recruit NuMA and dynein to the anaphase cell cortex through their conserved CTD (Figure 2I).
3. CDK1 (Cyclin-dependent kinase 1) down-regulates [this protein] by phosphorylation at Thr2055 (MAFSILNtPKKLGNS).
  Evidence (PMID 23921553; Homo sapiens): Cdk1-mediated phosphorylation at t2055 negatively regulates numa cortical localization and that this phosphorylation is counteracted by ppp2ca phosphatase activity.
4. PLK1 (Serine/threonine-protein kinase PLK1) down-regulates the activity of [this protein] by phosphorylation.
  Evidence (PMID 30456393; Homo sapiens): Phosphorylation of NuMA by Plk1 at 1833/34 residue can impact its cortical localization. These data strongly suggest that Plk1 negatively regulate cortical NuMA localization and that this impact of Plk1 on NuMA is presumably independent of LGN, at least in the anaphase cells.

Regulated entity: NUMA1
Identifier: Q14980
Protein name: Nuclear mitotic apparatus protein 1